Ceramide phosphoethanolamine (cpd03613) in ModelSEED biochemistry

formula C21H42N2O6PR, charge 0, mass 449.0; SMILES *C(=O)N[C@@H](COP(=O)([O-])OCC[NH3+])[C@H](O)/C=C/CCCCCCCCCCCCC

Synonyms: Ceramides-PE; N-acylsphing-4-enine 1-phosphoethanolamine zwitterion; N-acylsphingosine 1-phosphoethanolamine zwitterion; a sphingoethanolamine; an N-acylsphing-4-enine 1-phosphoethanolamine; ceramide phosphoethanolamine zwitterion

KEGG C06062; MetaCyc Ceramides-PE; ChEBI 73203

Formed in:
- Ceramide + CDPethanolamine <=> CMP + H+ + Ceramide phosphoethanolamine (rxn01092, EC 2.7.8.-)
- an N-acylsphing-4-enine + a 1,2-diacyl-sn-glycero-3-phosphoethanolamine <=> Ceramide phosphoethanolamine + a 1,2-diacyl-sn-glycerol (rxn50464)
- 1-Hexadecanoyl-2-(9Z-octadecenoyl)-sn-glycero-3-phosphoethanolamine + an N-acylsphing-4-enine <=> Ceramide phosphoethanolamine + 1-Hexadecanoyl-2-(9Z-octadecenoyl)-sn-glycerol (rxn51391)
- CDPethanolamine + an N-acylsphing-4-enine <=> CMP + H+ + Ceramide phosphoethanolamine (rxn52176)